Reaction: (S)-5-Oxo-2,5-dihydrofuran-2-acetate <-> 2-Oxo-2,3-dihydrofuran-5-acetate (SABIO-RK)